Organism: Homo sapiens
Source: Almen2009, functional category of intercellular communication
Parent category: transporter

Members (218):
- MFSD9, RHAG, RHCE, RHCG, SLC10A1, SLC10A2, SLC10A4, SLC10A5, SLC10A6, SLC10A7, SLC11A1, SLC11A2, SLC12A1, SLC12A2, SLC12A3, SLC12A4, SLC12A5, SLC12A6, SLC12A7, SLC12A8, SLC12A9, SLC13A1, SLC13A2, SLC13A3, SLC13A5, SLC14A1, SLC14A2, SLC15A1, SLC15A2, SLC15A4, SLC16A1, SLC16A10, SLC16A11, SLC16A12, SLC16A13, SLC16A4, SLC16A5, SLC16A7, SLC16A8, SLC16A9, SLC17A1, SLC17A4, SLC17A9, SLC18B1, SLC19A2, SLC19A3, SLC1A1, SLC1A2, SLC1A3, SLC1A4
- SLC1A5, SLC1A6, SLC1A7, SLC20A1, SLC20A2, SLC22A1, SLC22A10, SLC22A11, SLC22A12, SLC22A13, SLC22A14, SLC22A15, SLC22A16, SLC22A17, SLC22A2, SLC22A20P, SLC22A23, SLC22A24, SLC22A25, SLC22A31, SLC22A4, SLC22A6, SLC22A7, SLC22A9, SLC23A1, SLC23A3, SLC24A1, SLC24A2, SLC24A3, SLC26A10P, SLC26A11, SLC26A2, SLC26A3, SLC26A4, SLC26A6, SLC26A8, SLC27A1, SLC27A2, SLC27A5, SLC27A6, SLC28A1, SLC28A2, SLC28A3, SLC29A2, SLC29A4, SLC2A12, SLC2A14, SLC2A2, SLC2A4, SLC2A5
- SLC2A7, SLC2A8, SLC2A9, SLC30A8, SLC31A1, SLC32A1, SLC34A1, SLC34A2, SLC34A3, SLC35G2, SLC35G3, SLC35G4, SLC35G5, SLC35G6, SLC36A2, SLC36A3, SLC36A4, SLC38A10, SLC38A11, SLC38A2, SLC38A3, SLC38A4, SLC38A5, SLC38A6, SLC38A7, SLC38A8, SLC39A1, SLC39A10, SLC39A11, SLC39A12, SLC39A2, SLC39A3, SLC39A4, SLC39A6, SLC39A9, SLC3A1, SLC3A2, SLC40A1, SLC41A1, SLC41A2, SLC41A3, SLC43A1, SLC43A2, SLC44A1, SLC44A2, SLC44A3, SLC44A5, SLC45A1, SLC45A3, SLC45A4
- SLC46A1, SLC46A2, SLC46A3, SLC4A10, SLC4A2, SLC4A3, SLC4A4, SLC4A5, SLC4A7, SLC4A8, SLC4A9, SLC5A10, SLC5A11, SLC5A12, SLC5A3, SLC5A4, SLC5A5, SLC5A6, SLC5A7, SLC5A8, SLC5A9, SLC67A1, SLC6A1, SLC6A11, SLC6A12, SLC6A14, SLC6A15, SLC6A16, SLC6A18, SLC6A19, SLC6A3, SLC6A5, SLC6A6, SLC6A9, SLC7A1, SLC7A10, SLC7A11, SLC7A13, SLC7A3, SLC7A4, SLC7A5P2, SLC7A6, SLC7A7, SLC7A8, SLC7A9, SLC8A1, SLC8A2, SLC8A3, SLC9A1, SLC9A2
- SLC9A3, SLC9A4, SLC9A5, SLC9A7, SLC9C1, SLC9C2, SLCO1A2, SLCO1B1, SLCO1B3, SLCO2A1, SLCO2B1, SLCO3A1, SLCO4A1, SLCO4C1, SLCO5A1, SLCO6A1, SVOPL, TMEM104

Category: solute carrier